HypR regulon
Rhizobium leguminosarum bv. viciae 3841, RegPrecise 3

Biological process: Proline and 4-hydrohyproline utilization
Effector: Proline
Regulator family: GntR/Others
Regulator locus tag: pRL100269
Regulog: HypR - Rhizobiales
Regulator type: Transcription factor
Regulation mode: activator (repressor)
Size: 2 genes in 2 operons
Method: comparative genomics reconstruction; positions are relative to the first gene's start codon

Regulated operons:
Operon hypD
  Site: TCTTGTCGACAGTT at -51 (score 4.6)
  hypD (pRL100268): 1-pyrroline-4-hydroxy-2-carboxylate deaminase (EC 3.5.4.22) # predicted
Operon hypR
  Site: AACTGTCGACAAGA at -113 (score 4.6)
  hypR (pRL100269): Predicted regulator for proline and hydrohyproline utilization, GntR family
